Urdamycinone F + 2 dTDP-beta-L-rhodinose + dTDP-D-olivose <=> Urdamycin F + 3 dTDP
KEGG reaction R06664

Equation:
Urdamycinone F + 2 dTDP-beta-L-rhodinose + dTDP-D-olivose <=> Urdamycin F + 3 dTDP

Compounds:
  dTDP (C00363, C10H16N2O11P2)
  dTDP-D-olivose (C11923, C16H26N2O14P2)
  Urdamycinone F (C12410, C25H28O11)
  Urdamycin F (C12411, C43H58O18)
  dTDP-beta-L-rhodinose (C12447, C16H26N2O13P2)

Substrate-product pairs:
  dTDP / dTDP-D-olivose (RC00005)
  dTDP / dTDP-beta-L-rhodinose (RC00005)
  Urdamycinone F / Urdamycin F (RC01669)

Pathways:
  Biosynthesis of type II polyketide products (map01057)
  Biosynthesis of secondary metabolites (map01110)

Orthologs:
  glycosyltransferase (urdGT1a, K15937)
  glycosyltransferase (urdGT1c, K15938)
  glycosyltransferase (urdGT1b, K15939)

Comment:
  multi-step reaction
  glycosyltransferase, UrdGT1a+UrdGT1c+UrdGT1b
